Digalactosyldiacylglycerol (1-(9Z,12Z,15Z)-octadecatrienoyl,2-(7Z,10Z)-hexadecadienoyl, 18:3(9Z,12Z,15Z)/16:2(7Z,10Z)) (cpd30247) in ModelSEED biochemistry

Formed in:
- 4 NADPH + O2 + Oxidizedferredoxin + Digalactosyldiacylglycerol (1-(9Z,12Z)-octadecadienoyl,2-(7Z,10Z)-hexadecadienoyl, 18:2(9Z,12Z)/16:2(7Z,10Z)) <=> 2 H2O + 4 NADP + Reducedferredoxin + Digalactosyldiacylglycerol (1-(9Z,12Z,15Z)-octadecatrienoyl,2-(7Z,10Z)-hexadecadienoyl, 18:3(9Z,12Z,15Z)/16:2(7Z,10Z)) (rxn34919)
Consumed in:
- 4 NADPH + O2 + Oxidizedferredoxin + Digalactosyldiacylglycerol (1-(9Z,12Z,15Z)-octadecatrienoyl,2-(7Z,10Z)-hexadecadienoyl, 18:3(9Z,12Z,15Z)/16:2(7Z,10Z)) <=> 2 H2O + 4 NADP + Reducedferredoxin + Digalactosyldiacylglycerol (1-(9Z,12Z,15Z)-octadecatrienoyl,2-(4Z,7Z,10Z)-hexadecatrienoyl, 18:3(9Z,12Z,15Z)/16:3(4Z,7Z,10Z)) (rxn34894)
- H2O + Digalactosyldiacylglycerol (1-(9Z,12Z,15Z)-octadecatrienoyl,2-(7Z,10Z)-hexadecadienoyl, 18:3(9Z,12Z,15Z)/16:2(7Z,10Z)) <=> Galactose + Monogalactosyldiacylglycerol (1-(9Z,12Z,15Z)-octadecatrienoyl,2-(7Z,10Z)-hexadecadienoyl, 18:3(9Z,12Z,15Z)/16:2(7Z,10Z)) (rxn34910)
- 4 NADPH + O2 + Oxidizedferredoxin + Digalactosyldiacylglycerol (1-(9Z,12Z,15Z)-octadecatrienoyl,2-(7Z,10Z)-hexadecadienoyl, 18:3(9Z,12Z,15Z)/16:2(7Z,10Z)) <=> 2 H2O + 4 NADP + Reducedferredoxin + Digalactosyldiacylglycerol (1-(9Z,12Z,15Z)-octadecatrienoyl,2-(7Z,10Z,13Z)-hexadecatrienoyl, 18:3(9Z,12Z,15Z)/16:3(7Z,10Z,13Z)) (rxn34922)